Regulon: TreR regulon
Species: Fervidobacterium nodosum Rt17-B1
Database: RegPrecise 3
Biological process: Trehalose utilization
Effector: Trehalose
Regulator family: ROK
Regulator locus tag: Fnod_0452
Regulog: TreR - Thermotogales
Regulator type: Transcription factor
Regulation mode: repressor
Size: 5 genes in 2 operons
Method: comparative genomics reconstruction; positions are relative to the first gene's start codon

Regulated operons:
- treE-treF-treG. Site: ATATATTCGAATTTCGAATATAT at -248 (score 5.9). Genes: treE (Fnod_0450): Trehalose ABC transporter, substrate-binding component; treF (Fnod_0449): Trehalose ABC transporter, permease component 1; treG (Fnod_0448): Trehalose ABC transporter, permease component 2.
- treT-treR. Site: ATATATTCGAAATTCGAATATAT at -127 (score 5.9). Genes: treT (Fnod_0451): Trehalose synthase, nucleoside diphosphate glucose dependent; treR (Fnod_0452): Regulator of trehalose utilization TreR, ROK family.
